RIOX1: pathway-derived functional interactions
Reactome functional interaction network. Organism: Homo sapiens.

RIOX1 acts on [catalysis] RPL8.